Automatic matches of the figure's words to Caenorhabditis elegans gene names (unchecked): unc-43, tir-1, nsy-1, sek-1, pmk-1, skn-1

Caption: The p38 MAPK pathways in C. elegans. See text for details.
Paper: The C. elegans p38 MAPK pathway regulates nuclear localization of the transcription factor SKN-1 in oxidative stress response. Hideki Inoue, et al. Genes Dev. 2005 Oct 1;19(19):2278-2283. PMC1240035, F5
Pathway figure: P38 MAPK pathways in C
